26-Hydroxybrassinolide (cpd21114) in ModelSEED biochemistry

formula C28H48O7, charge 0, mass 496.0; SMILES CC(CO)[C@H](C)[C@@H](O)[C@H](O)[C@@H](C)C1CCC2C3COC(=O)[C@H]4C[C@H](O)[C@H](O)C[C@]4(C)C3CC[C@@]21C; InChIKey WPKOZIBAIWHRJZ-QDMVLMCESA-N

KEGG C19874; MetaCyc CPD-12501

Formed in:
- Brassinolide => 26-Hydroxybrassinolide (rxn16606, EC 1.14.-.-)
- O2 + Brassinolide + Donor-H2 <=> H2O + 26-Hydroxybrassinolide + Acceptor (rxn21922)